A KEGG ortholog group

Pathways:
* Epithelial cell signaling in Helicobacter pylori infection (map05120)

Modules:
* Helicobacter pylori pathogenicity signature, cagA pathogenicity island (M00564)

Functional classification:
* KEGG Orthology (KO) > Brite Hierarchies > Protein families: signaling and cellular processes > Secretion system
* Secretion system > Type IV secretion system > Cag pathogenicity island (PAI) protein

The ortholog described above: cag pathogenicity island protein 8
KEGG ortholog K12093
Symbol: cag8

Cross-references:
* COG: COG3504
* TC: 3.A.7.12.1

References:
* Kutter S et al. Protein subassemblies of the Helicobacter pylori Cag type IV secretion system revealed by localization and interaction studies. J Bacteriol 190:2161-71 (2008) doi:10.1128/JB.01341-07
* Fischer W et al. Systematic mutagenesis of the Helicobacter pylori cag pathogenicity island: essential genes for CagA translocation in host cells and induction of interleukin-8. Mol Microbiol 42:1337-48 (2001) doi:10.1046/j.1365-2958.2001.02714.x
